Reaction: H2O + 3,4-Dinitrophenyl 6-phospho-alpha-D-glucoside <-> alpha-D-Glucose 6-phosphate + 3,4-Dinitrophenol (SABIO-RK)

Bacillus subtilis: maltose-6'-phosphate glucosidase (EC 3.2.1.122), glvA (P54716). Source: Mechanism of GlvA from Bacillus subtilis: a detailed kinetic analysis of a 6-phospho-alpha-glucosidase from glycoside hydrolase family 4 (PMID 17676871).
  - 3,4-Dinitrophenyl 6-phospho-alpha-D-glucoside + H2O => alpha-D-Glucose 6-phosphate + 3,4-Dinitrophenol; cofactor NAD+, Mn2+; rate law Michaelis-Menten; pH 7.5, 37 °C; kcat 0.72 s^-1, concentration(NAD+) 0.0001 M, concentration(Mn2+) 0.001 M, concentration(unknown compound) 6.5e-08 M, Km(3,4-Dinitrophenyl 6-phospho-alpha-D-glucoside) 1.2e-05 M, kcat/Km(3,4-Dinitrophenyl 6-phospho-alpha-D-glucoside) 6.1e+04 M^-1 s^-1
  - 3,4-Dinitrophenyl 6-phospho-alpha-D-glucoside + H2O => 3,4-Dinitrophenol + alpha-D-Glucose 6-phosphate; cofactor NAD+, Mn2+; rate law Michaelis-Menten; pH 8.4, 37 °C; kcat/Km(3,4-Dinitrophenyl 6-phospho-alpha-D-glucoside) 2e+05 M^-1 s^-1, Km(3,4-Dinitrophenyl 6-phospho-alpha-D-glucoside) 4e-06 M, kcat 0.81 s^-1, concentration(unknown compound) 6.5e-08 M, concentration(Mn2+) 0.001 M, concentration(NAD+) 0.0001 M